Ortholog: lantibiotic bacteriocin
KEGG ortholog K29291
Symbol: lanA, ltnA
